Relations of Homo sapiens RAB32 in Comparative Toxicogenomics Database, through Pathway Commons
Pathway Commons computed the links between genes from records about chemicals. Many just mean that two genes share a chemical or a treatment in the cited papers.

RAB32 has its state changed by AQP7 [PMID 11972053, 32406909]; AQP9 [PMID 11972053, 19341753, 32406909]; AS3MT [PMID 28537708, 32406909]; CTSL [PMID 23968587, 32406909]; GSTO1 [PMID 16930657, 32406909]; PNP [PMID 12928150, 19248796, 32406909]; SLCO1B1 [PMID 16479312, 32406909].
RAB32 is affected by 1-chloro-2,4-dinitrobenzene [PMID 17374397]; 17beta-estradiol [PMID 21826169]; 4,4'-sulfonyldiphenol [PMID 31945527, 34186270]; 4-(ethoxymethylene)-2-phenyloxazol-5-one [PMID 17374397]; Enterolactone [PMID 19167446]; FR900359 [PMID 37730182]; LY294002 [PMID 12710931]; Lactic Acid [PMID 30851411]; N(alpha)-methyl-L-tryptophan [PMID 31054353]; N-methyl-4-phenylpyridinium [PMID 12710931]; aflatoxin B1 [PMID 27153756]; all-trans-retinoic acid [PMID 23724009]; aristolochic acid A [PMID 33212167]; arsenite(3-) [PMID 32406909]; atrazine [PMID 22378314, 36841081]; benzo[a]pyrene [PMID 27901495]; bis(2-ethylhexyl) phthalate [PMID 31163220]; bisphenol A [PMID 21826169, 30903817, 34186270]; cadmium atom [PMID 24376830, 35301059]; cisplatin [PMID 27392435]; cobalt dichloride [PMID 19376846]; copper(II) sulfate [PMID 19549813]; coumestrol [PMID 19167446]; crocidolite asbestos [PMID 29523930]; cyclosporin A [PMID 20106945].
RAB32 is affected by doxorubicin [PMID 29803840]; fluvastatin [PMID 16996129]; fragrance [PMID 24768652]; hydrogen peroxide [PMID 20044591]; ivermectin [PMID 32959892]; methylmercury chloride [PMID 28001369]; nickel sulfate [PMID 16780908, 17374397]; paracetamol [PMID 25704631]; phenobarbital [PMID 19159669]; sunitinib [PMID 31533062]; thapsigargin [PMID 22378314]; tunicamycin [PMID 22378314, 29453283]; valproic acid [PMID 17292431, 25979313, 37505509]; zoledronic acid [PMID 16996129].
RAB32 is in a complex with G3BP1.